If the system is dysbalanced this may result in a rising formation of Ang II and a higher renin synthesis which at least increases inflammatory responses
Vitamin D deficiency and co-morbidities in COVID-19 patients – A fatal relationship?. Hans K. Biesalski. 2020 Aug;20:10-21. PMC7276229, Fig. 2

If the system is dysbalanced this may result in a rising formation of Ang II and a higher renin synthesis which at least increases inflammatory responses. This is important in cases of a poor vitamin D status because vitamin D (1,25(OH)2D) can counteract the disbalance via negative expression of the renin gen which results in lower renin synthesis independent from Ang II. An increase of aldosterone will block the activities of the ACE2 and as a consequence attenuate the counter regulatory balance. If the counter regulatory circle is disrupted via ACE2 dysfunction due to SARS-CoV2 infection an uncontrolled classical pathway will run out of control and increase proinflammatory reactions and blood pressure and contribute to a couple of problems (e.g. cardiovascular, ARDS, Kawasaki disease). Ang II activates NFκB through AT1 receptors []. This and further interactions of the RAS with inflammatory stimuli results in an increasing and less controlled inflammatory reaction. Beside its effect on renin expression vitamin D can effectively inhibit NFκB activation []. This is especially efficient when the VDR is upregulated, which also plays an important role in other processes in the immune system through vitamin D activity.
